# ITGA4-ITGB1-CD53 complex

Organism: Homo sapiens
Source: CORUM
Purification: coimmunoprecipitation
Reference: PMID 8757325

Subunits (3):
- CD53 (CD53 molecule): Leukocyte surface antigen CD53
- ITGA4 (integrin subunit alpha 4): Integrin alpha-4
- ITGB1 (integrin subunit beta 1): Integrin beta-1

Functions: protein binding
